Organism: Escherichia coli O81 (strain ED1a)

Member: TDP-N-acetylfucosamine:lipid II N-acetylfucosaminyltransferase, gene wecF (ECED1_4478), UniProt B7MR14, EC 2.4.1.325
  beta-D-ManNAcA-(1->4)-alpha-D-GlcNAc-di-trans,octa-cis-undecaprenyl diphosphate + dTDP-4-acetamido-4,6-dideoxy-alpha-D-galactose = alpha-D-FucNAc4-(1->4)-beta-D-ManNAcA-(1->4)-D-GlcNAc-undecaprenyl diphosphate + dTDP + H(+) [RHEA:28759]
  Location: Cell inner membrane; Peripheral membrane protein
  Evidence for the pathway: by sequence model
Member: UDP-N-acetyl-D-mannosaminuronic acid transferase, gene wecG (ECED1_4480), UniProt B7N288, EC 2.4.1.180
  UDP-N-acetyl-alpha-D-mannosaminouronate + N-acetyl-alpha-D-glucosaminyl-di-trans,octa-cis-undecaprenyl diphosphate = beta-D-ManNAcA-(1->4)-alpha-D-GlcNAc-di-trans,octa-cis-undecaprenyl diphosphate + UDP + H(+) [RHEA:28366]
  Evidence for the pathway: by sequence model
Member: Probable ECA polymerase, gene wzyE (ECED1_4479), UniProt B7MR15
  Location: Cell inner membrane; Multi-pass membrane protein
  Function: Probably involved in the polymerization of enterobacterial common antigen (ECA) trisaccharide repeat units.
  Evidence for the pathway: by sequence model

Pathway: enterobacterial common antigen biosynthesis (bacterial outer membrane biogenesis) in Escherichia coli O81 (strain ED1a).
